Resolvin E1 Promotes Bone Preservation Under Inflammatory Conditions
Resolvin E1 Promotes Bone Preservation Under Inflammatory Conditions. Karim El Kholy, et al. Front Immunol. 2018;9:1300. PMC6005849, F4a

Osteoclast differentiation pathway perturbation after stimulation with interleukin (IL)-6 with or without resolvin E1 (RvE1). Using Illumina’s iPathwayGuide application, a significant perturbation in the osteoclast differentiation pathway was noted after stimulation of osteoblasts with IL-6. Upregulation of IL-1 lead to promotion of downstream signaling affecting the MAPK and NFκB signaling pathways leading to upregulation of osteoclast differentiation. After treatment with RvE1, downregulation of STAT1 led to inhibition of downstream signaling affecting the MAPK and NFκB signaling pathways leading to downregulation of osteoclast differentiation.

Text mining of the figure suggests these Homo sapiens genes: IL6, GRB2, EPHB2, MAPK1, MAPK3, IGF1, KITLG, STAT5A, TH, IFNG, PIK3CA, PIK3CB, PIK3CD, PIK3CG, PIK3R3, PIK3R4, PIK3R5, PIK3R6, PIK3R1, PIK3R2, AKT1, AKT2, AKT3, MAP3K14, MAP4K4, CHUK, CYLD, TNFRSF1A, TNF, NFATC1, NFATC2, NFATC3, NFATC4, NFAT5, IFNB1, IKBKG, TNFSF11, TNFRSF11A, FHL2, MAPK11, MAPK12, MAPK13, MAPK14, MAPK8, MAPK9, MAPK10, RAC1, RNASE1, MAP2K6, DECR1, CTSK, SYK, ACP5, CD40LG, TRAF2, TRRAP, TDRD7, SCYL1, MITF, CALCR, CREB1, CREB3, CREB5, CREB3L1, CREB3L2, CREB3L3, CREB3L4, CREM, ATF1, ATF2, IFNAR1, IFNAR2, CSF1, RAE1, RNASE7
